MNXR124030: monosaccharide-transporting ATPase

Reaction: H(+) (MNXM1) [side 1] + ADP (MNXM40333) [side 1] + alpha-D-galactofuranose (MNXM89485) [side 1] + phosphate (MNXM9) [side 1] = ATP (MNXM3) [side 1] + alpha-D-galactofuranose (MNXM89485) [side 2] + H2O (WATER) [side 1]
Mass and charge balanced. Transport between compartments.
Compounds:
- H(+) (MNXM1; mnx:PROTON), H, charge 1, SMILES [H+]
- ADP (MNXM40333; chebi:456216), C10H12N5O10P2, charge -3, SMILES NC1=NC=NC2=C1N=CN2[C@@H]1O[C@H](COP(=O)([O-])OP(=O)([O-])[O-])[C@@H](O)[C@H]1O
- alpha-D-galactofuranose (MNXM89485; chebi:146456), C6H12O6, charge 0, SMILES OC[C@@H](O)[C@@H]1O[C@H](O)[C@H](O)[C@H]1O
- phosphate (MNXM9; chebi:43474), HO4P, charge -2, SMILES [H]OP(=O)([O-])[O-]
- ATP (MNXM3; chebi:30616), C10H12N5O13P3, charge -4, SMILES NC1=NC=NC2=C1N=CN2[C@@H]1O[C@H](COP(=O)([O-])OP(=O)([O-])OP(=O)([O-])[O-])[C@@H](O)[C@H]1O
- H2O (WATER; mnx:WATER), H2O, charge 0, SMILES [H]O[H]
EC numbers: 3.6.3.17 (Transferred entry: 7.5.2.8); 7.5.2.9 (ABC-type D-galactofuranose transporter)

The same reaction in each source database:
- MetaCyc TRANS-RXN0-491: alpha-D-galactofuranose [outside] + ATP [inside] + H2O [inside] => alpha-D-galactofuranose [inside] + phosphate [inside] + ADP [inside] + H+ [inside]
- ModelSEED rxn18447 (monosaccharide-transporting ATPase; 3.6.3.17-RXN.ce.metaexp.CPD0-2486_CPD0-2486; ATP phosphohydrolase (monosaccharide-importing); Transport of alpha-D-galactofuranose): H2O [inside] + ATP [inside] + alpha-D-galactofuranose [outside] = ADP [inside] + Phosphate [inside] + H+ [inside] + alpha-D-galactofuranose [inside]
- ModelSEED rxn29223 (Transport of alpha-D-galactofuranose; ATP phosphohydrolase (monosaccharide-importing); TRANS-RXN0-491.cp; monosaccharide-transporting ATPase): H2O [inside] + ATP [inside] + alpha-D-galactofuranose [outside] = ADP [inside] + Phosphate [inside] + H+ [inside] + alpha-D-galactofuranose [inside]
